Reaction: UDP + Curcumin beta-D-glucuronide = UDP-alpha-D-glucuronate + curcumin
Mass and charge balanced.
Compounds:
- UDP (MNXM1102128; chebi:58223), C9H11N2O12P2, charge -3, SMILES O=C1C=CN([C@@H]2O[C@H](COP(=O)([O-])OP(=O)([O-])[O-])[C@@H](O)[C@H]2O)C(=O)N1
- Curcumin beta-D-glucuronide (MNXM167482; sabiorkM:25567), C27H28O12, charge 0, SMILES COC1=C(O)C=CC(/C=C/C(=O)CC(=O)/C=C/C2=CC(OC)=C(OC3OC(C(=O)O)C(O)C(O)C3O)C=C2)=C1
- UDP-alpha-D-glucuronate (MNXM1104890; chebi:58052), C15H19N2O18P2, charge -3, SMILES O=C1C=CN([C@@H]2O[C@H](COP(=O)([O-])OP(=O)([O-])O[C@H]3O[C@H](C(=O)[O-])[C@@H](O)[C@H](O)[C@H]3O)[C@@H](O)[C@H]2O)C(=O)N1
- curcumin (MNXM1363622; chebi:3962), C21H20O6, charge 0, SMILES COC1=C(O)C=CC(/C=C/C(=O)CC(=O)/C=C/C2=CC(OC)=C(O)C=C2)=C1

The same reaction in each source database:
- SABIO-RK: UDPglucuronate + Curcumin = UDP + Curcumin beta-D-glucuronide

Names: glucuronosyltransferase
EC numbers: 2.4.1.17 (glucuronosyltransferase)
Source identifiers: SABIO-RK 10656
MetaNetX MNXR129921
